# Mitochondrial DNA polymerase gamma complex
Organism: Homo sapiens
Complex Portal accession: CPX-2093
Also called: DNA polymerase gamma heterotrimer; Mitochondrial DNA polymerase; POLG-POLG2 complex
Assembly: Heterotrimer

DNA-directed DNA polymerase responsible for DNA synthesis in all replication, recombination, and repair transactions involving mitochondrial DNA. Utilizes a wide variety of DNA substrates, being most efficient on substrates with high primer density.

Properties: The catalytic subunit, POLG, possesses both polymerase and proofreading exonuclease activities. The accessory subunit, POLG2, increases enzyme processivity. PolG primarily interacts with only one monomer of the POLG2 dimer. The complex undergoes conformational changes in the presence of DNA and substrate with the dimeric POLG2 rotating to increase the interaction between POLG and the distal POLG2 monomer.

Gene Ontology: DNA-directed DNA polymerase activity (GO:0003887); gamma DNA polymerase complex (GO:0005760); mitochondrial matrix (GO:0005759); mitochondrial DNA replication (GO:0006264); DNA binding (GO:0003677)

Components:
1. POLG (DNA polymerase subunit gamma-1, UniProt P54098), 1 copy
2. POLG2 (DNA polymerase subunit gamma-2, UniProt Q9UHN1), 2 copies

Disease: Alpers syndrome [MONDO:0008758]: a cerebrohepatopathy and a rare and severe form of mitochondrial DNA (mtDNA) depletion syndrome characterized by the triad of progressive developmental regression, intractable seizures, and hepatic failure.; Autosomal dominant progressive external ophthalmoplegia [MONDO:0008003]: characterized by progressive weakness of ocular muscles and levator muscle of the upper eyelid. In a minority of cases, it is associated with skeletal myopathy, which predominantly involves axial or proximal muscles and which causes abnormal fatigability and even permanent muscle weakness. Ragged-red fibers and atrophy are found on muscle biopsy. A large proportion of chronic ophthalmoplegias are associated with other symptoms, leading to a multisystemic pattern of this disease. Additional symptoms are variable, and may include cataracts, hearing loss, sensory axonal neuropathy, ataxia, depression, hypogonadism, and parkinsonism.; Autosomal recessive progressive external ophthalmoplegia [MONDO:0016810]: A severe form of progressive external ophthalmoplegia. It is clinically more heterogeneous than the autosomal dominant forms.; Mitochondrial neurogastrointestinal encephalomyopathy (MNGIE) [MONDO:0017575]: characterized by the association of gastrointestinal dysmotility, peripheral neuropathy, chronic progressive external ophthalmoplegia and leukoencephalopathy.; Sensory ataxic neuropathy - dysarthria - ophthalmoparesis (SANDO) [MONDO:0011835]: characterised by adult-onset severe sensory ataxic neuropathy, dysarthria and chronic progressive external ophthalmoplegia. Other common features include progressive gait unsteadiness, absent deep tendon reflexes, the presence of Romberg's sign, a decreased sense of vibration and proprioception and detection of red ragged fibres on muscle biopsy. Autosomal recessive and dominant inheritance, as well as sporadic occurrence, have been suggested.; Parkinson's disease [MONDO:0005180]: A progressive, degenerative neurologic disease characterized by a TREMOR that is maximal at rest, retropulsion (i.e. a tendency to fall backwards), rigidity, stooped posture, slowness of voluntary movements, and a masklike facial expression. Pathologic features include loss of melanin containing neurons in the substantia nigra and other pigmented nuclei of the brainstem. LEWY BODIES are present in the substantia nigra and locus coeruleus but may also be found in a related condition (LEWY BODY DISEASE, DIFFUSE) characterized by dementia in combination with varying degrees of parkinsonism.; Polyneuropathy - intellectual disability - acromicria - premature menopause [MONDO:0017379]; Male infertility [EFO:0004248]: The inability of the male to effect fertilization of an ovum after a specified period of unprotected intercourse.
EC: 2.7.7.7
Rhea reactions: RHEA:22508
PDB structures: 3ikm
hu.MAP: huMAP3_03811.1
Evidence: physical interaction evidence used in manual assertion (ECO:0000353); intact:EBI-852726
References: PMID 16464011, PMID 19837034